EC 1.1.1.35: 3-hydroxyacyl-CoA dehydrogenase (BRENDA) (part 1 of 4)
Synonyms: (S)-3-hydroxyacyl-CoA dehydrogenase/enoyl-CoA hydratase, (S)-3-hydroxybutyryl-CoA dehydrogenase, (S)-stereospecific 3-hydroxyacyl-CoA dehydrogenase/enoyl-CoA hydratase, 1-specific DPN-linked beta-hydroxybutyric dehydrogenase, 17beta-HSD10, 3-HADH, 3-hydroxyacetyl-coenzyme A dehydrogenase, 3-hydroxyacyl coenzyme A dehydrogenase, 3-hydroxyacyl-CoA dehydrogenase, 3-hydroxyacyl-CoA dehydrogenase II, 3-hydroxyacyl-coenzyme A dehydrogenase, 3-hydroxyadipyl-CoA dehydrogenase, 3-hydroxyadipyl-CoA dehydrogenase (NAD+) (probably (S)-3-specific), 3-hydroxybutyryl-CoA dehydrogenase, 3-hydroxyisobutyryl-CoA dehydrogenase, 3-keto reductase, 3-ketoacyl-CoA reductase, 3-L-hydroxyacyl-CoA dehydrogenase, 3-L-hydroxybutyryl-CoA dehydrogenase, 3beta-hydroxyacyl coenzyme A dehydrogenase, 3HA-CoA dehydrogenase, beta hydroxyacyl dehydrogenase, beta-hydroxy acid dehydrogenase, beta-hydroxyacyl CoA dehydrogenase, beta-hydroxyacyl-coenzyme A synthetase, beta-hydroxybutyrylcoenzyme A dehydrogenase, beta-keto-reductase, beta-ketoacyl reductase, beta-ketoacyl-CoA reductase, beta-ketoacyl-coenzyme A reductase, betahydroxyacylcoenzyme A dehydrogenase, CbHBD, endoplasmic reticulum-associated amyloid beta-peptide binding protein, F54C8.1, FadB, FadB', FadB2, Ferp_1035, Fum13p, H16_A0461, HAD, HADH, HADH2, HADHSC, HBD, HCDH, KCR1, KCR2, L-3-hydroxyacyl CoA dehydrogenase, L-3-hydroxyacyl-CoA dehydrogenase, L-3-hydroxyacyl-CoA dehydrogenase, short chain, L-3-hydroxyacylcoenzyme A dehydrogenase, L-3-hydroxybutyryl CoA dehydrogenase, L-specific 3-hydroxyacyl-CoA dehydrogenase, LIC13300, medium- and short-chain-3-hydroxyacyl-CoA dehydrogenase, medium- and short-chain-3-hydroxyacyl-coenzyme A dehydrogenase, More, Msed_0399, multifunctional beta-oxidation enzyme, NADH-3HB-CoA dehydrogenase, NADH-dependent (S)-3-hydroxyacyl-CoA dehydrogenase, NADH-dependent 3-hydroxyacyl-CoA dehydrogenase, PaaH, PaaH1, RePaaH1, SCHAD, SCHAD I, SCHAD II, SCHSD, Scully protein, short chain L-3-hydroxyacyl-CoA dehydrogenase, short-chain 3-hydroxyacyl-CoA dehydrogenase, short-chain 3-hydroxyacyl-coenzyme A dehydrogenase, short-chain hydroxyacyl CoA dehydrogenase, short-chain L-3-hydroxyacyl-CoA dehydrogenase, TFP, type 10 17beta-hydroxysteroid dehydrogenase, type II HADH
BRENDA pathways: CO2 fixation in Crenarchaeota; adipate degradation; benzoyl-CoA degradation; lipid metabolism; phenylacetate degradation (aerobic); propanol degradation; tryptophan metabolism
KEGG pathways: Benzoate degradation; Biosynthesis of secondary metabolites; Butanoate metabolism; Fatty acid degradation; Fatty acid elongation; Geraniol degradation; Lysine degradation; Microbial metabolism in diverse environments; Phenylalanine metabolism; Propanoate metabolism; Steroid hormone biosynthesis; Tryptophan metabolism; Valine, leucine and isoleucine degradation; alpha-Linolenic acid metabolism
MetaCyc pathways: (8E,10E)-dodeca-8,10-dienol biosynthesis; (R)- and (S)-3-hydroxybutanoate biosynthesis (engineered); (S)-propane-1,2-diol degradation; 2-methyl-branched fatty acid beta-oxidation; 2-methylpropene degradation; 3-hydroxypropanoate/4-hydroxybutanate cycle; 3-phenylpropanoate degradation; 4-hydroxybenzoate biosynthesis III (plants); L-glutamate degradation V (via hydroxyglutarate); L-isoleucine degradation I; L-valine degradation I; Spodoptera littoralis pheromone biosynthesis; adipate biosynthesis; adipate degradation; allopregnanolone biosynthesis; androstenedione degradation I (aerobic); androstenedione degradation II (anaerobic); benzoate biosynthesis I (CoA-dependent, beta-oxidative); benzoyl-CoA biosynthesis; benzoyl-CoA degradation I (aerobic); benzoyl-CoA degradation II (anaerobic); benzoyl-CoA degradation III (anaerobic); cholesterol degradation to androstenedione I (cholesterol oxidase); cholesterol degradation to androstenedione II (cholesterol dehydrogenase); crotonate fermentation (to acetate and cyclohexane carboxylate); fatty acid beta-oxidation I (generic); fatty acid beta-oxidation II (plant peroxisome); fatty acid beta-oxidation VI (mammalian peroxisome); fatty acid beta-oxidation VII (yeast peroxisome); fatty acid salvage; glutaryl-CoA degradation; methyl ketone biosynthesis (engineered); methyl tert-butyl ether degradation; oleate beta-oxidation; phenylacetate degradation I (aerobic); platensimycin biosynthesis; propane degradation I; propane degradation II; propanoate fermentation to 2-methylbutanoate; pyruvate fermentation to butanoate; pyruvate fermentation to butanol I; pyruvate fermentation to butanol II (engineered); pyruvate fermentation to hexanol (engineered); testosterone and androsterone degradation to androstendione (aerobic); valproate beta-oxidation

Protein:
- Escherichia coli, Neurospora crassa, Sus scrofa, Clostridium kluyveri, Rattus norvegicus, Homo sapiens, Mycolicibacterium smegmatis, Bos taurus, Mus musculus, Arabidopsis thaliana, Pseudomonas sp., Pseudomonas sp. Y2, Clostridium acetobutylicum, Cupriavidus necator [Pawar 1981, Thieringer 1991, Binstock 1981, Sumegi 1984, Hillmer 1974, El-Fakhri 1982, Barycki 1999, He 1999, He 1998a, Hartmann 1991, Birktoft 1987, Holden 1983, Holden 1981, Osumi 1980, Shimakata 1979, El-Fakhri 1979, Middleton 1978, Bradshaw 1975, Noyes 1974, Wininger 1974, Noyes 1973a, Noyes 1973b, Stern 1957, Wakil 1954, Liu 2004]
- further papers [He 2006, Yang 2005, Filling 2008, Liu 2007b, Martens 2007, Hiltunen 1991, Yang 2008, Kapoor 2009, Beaudoin 2009, Teufel 2010, Narayan 2012, Takenoya 2018, Segawa 2019]
- KT2442, KTOY01 and KTOY07; Pseudomonas putida [Chung 2009]
- Wistar rat; Rattus norvegicus [Qin 1997]
- gene FUM13; Fusarium verticillioides, Fusarium verticillioides A0149 [Yi 2005]
- gene HADHSC; Homo sapiens [van Hove 2006]
- gene fadB; Pseudomonas putida, Pseudomonas putida KT 2442 [Liu 2007a]
- gene hadh; Mus musculus [Schulz 2011]
- multifunctional beta-oxidation enzyme complex composed of 2 different 3-hydroyacyl-CoA dehydrogenases, 2 different 2-enoyl-CoA hydratases, thiolase, and epimerase activities; Euglena gracilis, Euglena gracilis 1224-5/25 [Winkler 2003]
- serovar Manilae; Leptospira interrogans, Leptospira interrogans UP-MMC-NIID [Toma 2018]
- BnaA02g13310D (Q84X95), BnaC02g17470D (Q84X96) (BnaA02g13310D (Q84X95): isozyme 3-ketoacyl-CoA reductase 2; high erucic acid rapeseed variant, two isozymes encoded by genes Bn-kcr1 and Bn-kcr2, two cultivars Gaspard and ISLR4; BnaC02g17470D (Q84X96): isozyme 3-ketoacyl-CoA reductase 1; high erucic acid rapeseed variant, two isozymes encoded by genes Bn-kcr1 and Bn-kcr2, two cultivars Gaspard and ISLR4); Brassica napus [Puyaubert 2005]
- F54C8.1 (P34439); Caenorhabditis elegans [Xu 2013, Xu 2014]
- fadB2 (P9WNP7); Mycobacterium tuberculosis, Mycobacterium tuberculosis ATCC 25618 [Taylor 2010]
- Ferp_1035 (D3RXI4); Ferroglobus placidus, Ferroglobus placidus DSM 10642 [Schmid 2015]
- H16_A0461 (Q0KEG0); Cupriavidus necator, Cupriavidus necator DSM 428 [Volodina 2014]
- HADH (Q16836); Homo sapiens [Vredendaal 1996, Yang 2005, Heslegrave 2013, Xu 2014]
- hbd (C4IEM5); Clostridium butyricum [Kim 2014a, Kim 2014d]
- HSD17B10 (Q99714); Homo sapiens [He 1998b]
- Msed_0399 (A4YDS4); Metallosphaera sedula, Metallosphaera sedula DSM 5348 [Hawkins 2014, Ramos-Vera 2011]
- paaH1 (Q0KEY8); Cupriavidus necator, Cupriavidus necator ATCC 17699 [Kim 2014b, Kim 2014c]
- Q72M90; Leptospira interrogans serovar Copenhageni, Leptospira interrogans serovar Copenhageni Fiocruz LV4231 [Segawa 2014]

Reaction and mechanism:
- (S)-3-hydroxyacyl-CoA + NAD+ = 3-oxoacyl-CoA + NADH + H+ (highly conserved residue Ser137 is essential for activity); Rattus norvegicus [Liu 2004]
- (S)-3-hydroxyacyl-CoA + NAD+ = 3-oxoacyl-CoA + NADH + H+ (molecular reaction mechanism, a His-Glu pair is essential for actalysis in the active site); Sus scrofa [Yang 2005]
- (S)-3-hydroxyacyl-CoA + NAD+ = 3-oxoacyl-CoA + NADH + H+ (reaction mechanism via enolate intermediate); Rattus norvegicus [Liu 2007b]
- (S)-3-hydroxyacyl-CoA + NAD+ = 3-oxoacyl-CoA + NADH + H+ (structure-function analysis and catalytic mechanism, overview); Homo sapiens [Xu 2014]
- (S)-3-hydroxyacyl-CoA + NAD+ = 3-oxoacyl-CoA + NADH + H+ (structure-function analysis using the crystal structure, PDB ID 4j0f, and catalytic mechanism, overview); Caenorhabditis elegans [Xu 2014]

Natural substrates and products:
- high erucic acid rapeseed variants show higher enzyme expression than low erucic acid rapeseed variants; Brassica napus [Puyaubert 2005]
- the enzyme is essentially involved in mitochondrial fatty acid beta-oxidation by catalyzing straight chain 3-hydroxyacyl-CoAs, the enzyme plays a role in Alzheimer's disease and Parkinson's disease, overview; Homo sapiens [Yang 2005]
- the enzyme is involved in intracrinology and is essential for the metabolism of isoleucine and branched-chain fatty acids; Homo sapiens [He 2006]
- the enzyme is involved in the penultimate step in mitochondrial fatty acid oxidation and in development of type 2 diabetes; Homo sapiens [van Hove 2006]
- (3S)-3-hydroxyadipyl-CoA + NAD+ -> 3-oxoadipyl-CoA + NADH + H+; Escherichia coli, Pseudomonas sp., Pseudomonas sp. Y2 [Teufel 2010]
- (S)-3-hydroxyacyl-CoA + NAD+ -> 3-oxoacyl-CoA + NADH + H+; Mus musculus, Leptospira interrogans serovar Copenhageni, Leptospira interrogans serovar Copenhageni Fiocruz LV4231, Homo sapiens [Schulz 2011, Segawa 2014, Xu 2014]
- (S)-3-hydroxyacyl-CoA + NAD+ -> 3-oxoacyl-CoA + NADH + H+ (the enzyme is involved in fatty acid beta-oxidation in beta cells, overview); Homo sapiens, Rattus norvegicus [Martens 2007]
- (S)-3-hydroxyacyl-CoA + NAD+ -> 3-oxoacyl-CoA + NADH + H+ (the enzyme is involved in the biosynthesis of medium-chain-length polyhydroxyalkanoates, overview); Pseudomonas putida, Pseudomonas putida KT 2442 [Liu 2007a]
- (S)-3-hydroxyacyl-CoA + NAD+ <=> 3-oxoacyl-CoA + NADH + H+; Rattus norvegicus, Caenorhabditis elegans, Homo sapiens [Liu 2007b, Xu 2013, Heslegrave 2013, Xu 2014]
- (S)-3-hydroxybutanoyl-CoA + NAD+ -> acetoacetyl-CoA + NADH + H+ (the enzyme is involved in autotrophic carbon fixation); Metallosphaera sedula, Metallosphaera sedula DSM 5348 [Ramos-Vera 2011]
- (S)-3-hydroxybutanoyl-CoA + NAD+ -> acetoacetyl-CoA + NADH + H+ (the enzyme is involved in the 3-hydroxypropionate/4-hydroxybutyrate carbon fixation pathway); Metallosphaera sedula, Metallosphaera sedula DSM 5348 [Hawkins 2014]
- (S)-3-hydroxybutanoyl-CoA + NAD+ <=> acetoacetyl-CoA + NADH + H+; Clostridium butyricum, Cupriavidus necator, Cupriavidus necator ATCC 17699, Cupriavidus necator DSM 428 [Kim 2014a, Kim 2014b, Volodina 2014, Kim 2014c, Kim 2014d]
- (S)-3-hydroxybutyryl-CoA + NAD+ <=> 3-acetoacetyl-CoA + NADH + H+ (the enzyme is involved in betaq-oxidation cycle); Mycobacterium tuberculosis, Mycobacterium tuberculosis ATCC 25618 [Taylor 2010]
- (S)-3-hydroxybutyryl-CoA + NAD+ <=> acetoacetyl-CoA + NADH; Escherichia coli, Escherichia coli B / ATCC 11303, Sus scrofa, Clostridium kluyveri, Rattus norvegicus, Homo sapiens, Mycolicibacterium smegmatis [Pawar 1981, Binstock 1981, Sumegi 1984, Hillmer 1974, El-Fakhri 1982, Barycki 1999, He 1999, He 1998a, He 1998b, Vredendaal 1996, Hartmann 1991, Birktoft 1987, Holden 1983, Holden 1981, Osumi 1980, Shimakata 1979, El-Fakhri 1979, Middleton 1978, Bradshaw 1975, Noyes 1974, Wininger 1974, Noyes 1973a, Noyes 1973b, Stern 1957]
- (S)-3-hydroxybutyryl-CoA + NAD+ <=> acetoacetyl-CoA + NADH (both enzyme activities are specific for L-isomers); Euglena gracilis, Euglena gracilis 1224-5/25 [Winkler 2003]
- 17beta-estradiol + NAD+ -> estrone + NADH + H+ (inactivation); Homo sapiens [He 2006]
- 17beta-estradiol + NAD+ => estrone + NADH + H+ (enzyme conatains 17beta-hydroxysteroid and 3alpha-hydroxysteroid dehydrogenase activity); Homo sapiens [He 1999]
- 3-acetoacetyl-CoA + NADH + H+ -> (S)-3-hydroxybutanoyl-CoA + NAD+; Clostridium acetobutylicum [Takenoya 2018]
- 3-hydroxybutyryl-CoA + NAD+ -> acetoacetyl-CoA + NADH (the enzyme is involved in benzoyl-coenzyme A degradation); Ferroglobus placidus, Ferroglobus placidus DSM 10642 [Schmid 2015]
- 3-oxoacyl-CoA + NADH + H+ -> (S)-3-hydroxyacyl-CoA + NAD+; Leptospira interrogans, Leptospira interrogans UP-MMC-NIID, Cupriavidus necator [Toma 2018, Segawa 2019]
- 3-oxoacyl-CoA + NADH <=> 3-hydroxyacyl-CoA + NAD+ (key enzyme involved in fatty acid oxidation); Rattus norvegicus [Liu 2004]
- 3-oxofumonisin B3 + NADPH -> fumonisin B3 + NADP+ (the enzyme is required for biosynthesis of fumonisins); Fusarium verticillioides, Fusarium verticillioides A0149 [Yi 2005]
- 5alpha-androstane-3,17-diol + NAD+ -> 5alpha-dihydrotestosterone + NADH (inactivation); Homo sapiens [He 2006]
- allopregnanolone + NAD+ -> 5alpha-dihydroprogesterone + NADH (inactivation); Homo sapiens [He 2006]

Substrates and products:
- HADH gene with a novel homozygous missense mutation M188V. Mutations in the HADH gene are associated with significantly decreased short-chain L-HADH activity, mildly decreased medium- and long-chain L-HADH activity, protein-induced hyperinsulinemic hypoglycemia. Patients with hyperinsulinemic hypoglycemia due to HADH gene mutations may have normal acylcarnitines and urine organic acids; Homo sapiens [Kapoor 2009]
- KCR1 can complement the yeast ybr159DELTA mutant, KCR proteins are divergent, only KCR1 can restore heterologous elongase activity, thus only KCR1 is a functional KCR isoform involved in microsomal fatty acid elongation; Arabidopsis thaliana [Beaudoin 2009]
- no activity of the wild-type enzyme with 2,2-difluoro-3-hydroxyoctanoyl-CoA and 2,2-difluoro-3-hydroxy-4-octenoyl-CoA, substrate specificity of wild-type and mutant enzymes, y, overview; Rattus norvegicus [Liu 2007b]
- short-chain L-3-hydroxyacyl-CoA dehydrogenase shows a wide substrate spectrum including cholic acids, steroids, and fatty acids with a preference for short-chain methyl-branched acyl-CoAs, SCHAD might be identical with 17beta-hydroxysteroid dehyxrogenase in human mitochondria, overview; Homo sapiens [Yang 2005]
- the N-terminal part of FadB' comprises an NAD+ binding site and is responsible for 3-hydroxyacyl-CoA dehydrogenase activity converting (S)-3-hydroxybutyryl-CoA to acetoacetyl-CoA. FadB' is strictly stereospecific to (S)-3-hydroxybutyryl-CoA and to prefers NAD+. NADP(H) is utilized at a rate of less than 10% in comparison to activity with NAD(H); Cupriavidus necator, Cupriavidus necator DSM 428 [Volodina 2014]
- the activity of enzymes PaaH1 and Had with NADPH is as low as 2.2% and 1.2%, respectively, of the respective activity with NADH; Cupriavidus necator [Segawa 2019]
- (R)-3-hydroxyacyl-CoA + NAD+ <=> 3-oxoacyl-CoA + NADH + H+ (cf. EC 1.1.1.36); Caenorhabditis elegans [Xu 2014]
- (S)-3-hydroxyacyl-CoA + NAD+ -> 3-oxoacyl-CoA + NADH + H+; Pseudomonas putida, Pseudomonas putida KT 2442, Homo sapiens, Rattus norvegicus [Liu 2007a, Martens 2007]
- (S)-3-hydroxyacyl-CoA + NAD+ <=> 3-oxoacyl-CoA + NADH + H+ (the enzyme is a B-side-specific dehydrogenase with hydride transfer occurring on the si face of the nicotinamide ring); Rattus norvegicus [Liu 2007b]
- (S)-3-hydroxybutanoyl-CoA + NAD+ -> acetoacetyl-CoA + NADH + H+; Metallosphaera sedula, Metallosphaera sedula DSM 5348 [Hawkins 2014]
- (S)-3-hydroxybutanoyl-CoA + NAD+ -> acetoacetyl-CoA + NADH + H+ (no activity with (R)-3-hydroxybutanoyl-CoA, no activity with NADP+. Bifunctional crotonyl-CoA hydratase/(S)-3-hydroxybutanoyl-CoA dehydrogenase (EC 4.2.1.150/EC 1.1.1.35)); Metallosphaera sedula, Metallosphaera sedula DSM 5348 [Ramos-Vera 2011]
- (S)-3-hydroxybutanoyl-CoA + NAD+ <=> acetoacetyl-CoA + NADH + H+ (enzyme FadB' converts (S)-3-hydroxybutyryl-CoA to acetoacetyl-CoA, while no conversion of (R)-3-hydroxybutyryl-CoA is detected); Cupriavidus necator, Cupriavidus necator DSM 428 [Volodina 2014]
- (S)-3-hydroxybutanoyl-CoA + NAD+ <=> acetoacetyl-CoA + NADH + H+ (substrates binding structure analysis, overview. The acetoacetyl-CoA substrate is positioned within the deep cleft between the N-terminal domain and C-terminal domain. The acetoacetyl moiety is positioned near the conserved catalytic residues Ser119, His140, and Asn190); Cupriavidus necator, Cupriavidus necator ATCC 17699 [Kim 2014c]
- (S)-3-hydroxybutanoyl-CoA + NADP+ -> acetoacetyl-CoA + NADPH + H+ (relative activity of FadB' measured with NADP+ is less than 10% in comparison to the activity measured with NAD+); Cupriavidus necator, Cupriavidus necator DSM 428 [Volodina 2014]
- (S)-3-hydroxybutyryl-CoA + NAD+ -> 3-oxobutyryl-CoA + NADH + H+; Rattus norvegicus [Qin 1997]
- (S)-3-hydroxybutyryl-CoA + NAD+ -> acetoacetyl-CoA + NADH + H+; Homo sapiens [Filling 2008]
- (S)-3-hydroxybutyryl-CoA + NAD+ <=> 3-acetoacetyl-CoA + NADH + H+ (no activity woth NADP+); Mycobacterium tuberculosis, Mycobacterium tuberculosis ATCC 25618 [Taylor 2010]
- (S)-3-hydroxybutyryl-CoA + NAD+ <=> acetoacetyl-CoA + NADH; Bos taurus [Wakil 1954]
- (S)-3-hydroxybutyryl-CoA + NAD+ <=> acetoacetyl-CoA + NADH (highest activity with acetoacetyl-CoA, significant activity with increasing chain length up to C16); Rattus norvegicus [El-Fakhri 1982]
- (S)-3-hydroxybutyryl-CoA + NADP+ -> acetoacetyl-CoA + NADPH; Mycolicibacterium smegmatis [Shimakata 1979]
- (S)-3-hydroxybutyryl-CoA + NADP+ <=> acetoacetyl-CoA + NADPH (low activity for mitochondrial enzyme); Rattus norvegicus [Osumi 1980]
- (S)-3-hydroxydecanoyl-CoA + ? -> 3-oxodecanoyl-CoA + NADH + H+; Rattus norvegicus [Qin 1997]
- (S)-3-hydroxydecanoyl-CoA + NAD+ -> 3-ketodecanoyl-CoA + NADH; Bos taurus [Wakil 1954]
- (S)-3-hydroxydecanoyl-CoA + NAD+ <=> 3-ketodecanoyl-CoA + NADH; Rattus norvegicus [Osumi 1980]
- (S)-3-hydroxyhexanoyl-CoA + NAD+ -> 3-oxohexanoyl-CoA + NADH + H+; Bos taurus [Wakil 1954]
- (S)-3-hydroxyhexanoyl-CoA + NAD+ <=> 3-oxohexanoyl-CoA + NADH + H+; Rattus norvegicus, Sus scrofa [Osumi 1980, Stern 1957]
- (S)-3-hydroxyhexenoyl-CoA + NAD+ <=> 3-ketohexenoyl-CoA + NADH; Sus scrofa [Stern 1957]
- (S)-3-hydroxylauryl-CoA + NAD+ <=> 3-oxolauryl-CoA + NADH; Bos taurus [Wakil 1954]
- 1-propanol + NAD+ => n-propanal + NADH (multifunctional enzyme from brain); Homo sapiens [He 1999]
- 17beta-estradiol + NAD+ -> estrone + NADH + H+; Homo sapiens [He 2006]
- 17beta-estradiol + NAD+ => estrone + NADH + H+ (enzyme from brain contains 17beta-hydroxysteroid and 3alpha-hydroxysteroid dehydrogenase activity); Homo sapiens [He 1999]
- 2-fluoro-3-hydroxy-4-octenoyl-CoA + NAD+ <=> 2-fluoro-3-oxo-4-octenoyl-CoA + NADH; Rattus norvegicus [Liu 2007b]
- 2-fluoro-3-hydroxyoctanoyl-CoA + NAD+ <=> 2-fluoro-3-oxooctanoyl-CoA + NADH; Rattus norvegicus [Liu 2007b]
- 2-propanol + NAD+ => acetone + NADH (multifunctional enzyme from brain); Homo sapiens [He 1999]
- 3-acetoacetyl-CoA + NADH + H+ <=> (S)-3-hydroxybutyryl-CoA + NAD+; Mycobacterium tuberculosis, Mycobacterium tuberculosis ATCC 25618 [Taylor 2010]
- 3-acetoacetyl-CoA + NADPH + H+ => (S)-3-hydroxybutyryl-CoA + NAD+ (no dehydration of beta-hydroxybutyryl-CoA to acetoacetyl-CoA with NADP+ as cofactor); Mycobacterium tuberculosis, Mycobacterium tuberculosis ATCC 25618 [Taylor 2010]
- 3-acetoacyl-CoA + NADH + H+ -> (S)-3-hydroxybutyryl-CoA + NAD+ (highest activity); Cupriavidus necator [Segawa 2019]
- 3-hydroxy-2-methylacyl-CoA + NAD+ -> 3-oxo-2-methylacyl-CoA + NADH (preferred substrate of SCHAD, no activity towards 3-hydroxy-2-methylacyl-CoA by HAD); Sus scrofa [Yang 2005]
- 3-hydroxy-4-octenoyl-CoA + NAD+ <=> 3-oxo-4-octenoyl-CoA + NADH; Rattus norvegicus [Liu 2007b]
- 3-hydroxybutyryl-CoA + NAD+ -> acetoacetyl-CoA + NADH; Ferroglobus placidus, Ferroglobus placidus DSM 10642 [Schmid 2015]
- 3-hydroxyoctanoyl-CoA + NAD+ <=> 3-oxooctanoyl-CoA + NADH; Rattus norvegicus [Liu 2007b]
- 3-ketohexadecanoyl-CoA + NADH <=> (S)-3-hydroxhexadecanoyl-CoA + NAD+; Sus scrofa, Homo sapiens [He 1998a, He 1998b]
- 3-ketooctanoyl-CoA + NADH -> (S)-3-hydroxyoctanoyl-CoA + NAD+; Rattus norvegicus, Bos taurus [Osumi 1980, Wakil 1954]
- 3-ketooctanoyl-CoA + NADH <=> (S)-3-hydroxyoctanoyl-CoA + NAD+; Sus scrofa, Homo sapiens [He 1998a, He 1998b]
- 3-oxofumonisin B3 + NADPH -> fumonisin B3 + NADP+ (3-keto reduction); Fusarium verticillioides, Fusarium verticillioides A0149 [Yi 2005]
- 3-oxohexadecanoyl-CoA + NADH + H+ -> (S)-3-hydroxhexadecanoyl-CoA + NAD+; Homo sapiens [Kapoor 2009]
- 3-oxohexanoyl-CoA + NADH + H+ -> (S)-3-hydroxyhexanoyl-CoA + NAD+; Cupriavidus necator [Segawa 2019]
- 3-oxooctanoyl-CoA + NADH + H+ -> (S)-3-hydroxyoctanoyl-CoA + NAD+; Homo sapiens, Cupriavidus necator [Kapoor 2009, Segawa 2019]
- 5alpha-androstane-3,17-diol + NAD+ -> 5alpha-dihydrotestosterone + NADH; Homo sapiens [He 2006]
- 5alpha-dihydrotestosterone + NADH <=> (3beta,5alpha,17beta)-androstane-3,17-diol + NAD+; Homo sapiens [He 1999]
- 8-(acetoacetylthio)-6-ethyloctanoic acid + NADH <=> 6-ethyl-8-[[(1S)-1-hydroxy-3-oxobutyl]thio]octanoic acid + NAD+; Sus scrofa [Stern 1957]
- 8-(acetoacetylthio)-6-mercaptooctanoic acid + NADH <=> 8-[[(1S)-1-hydroxy-3-oxobutyl]thio]-6-mercaptooctanoic acid + NAD+; Sus scrofa [Stern 1957]
- acetoacetyl-CoA + NADH + H+ -> 3-hydroxybutyryl-CoA + NAD+; Homo sapiens [Kapoor 2009]
- acetoacetyl-CoA + NADH + H+ -> 3-hydroxybutyryl-CoA + NAD+ (for the purpose of specifically measuring intracellular Hadh2 activities, branched-chain acyl-CoA thioesters, instead of acetoacetyl-CoA, shall be used as the substrate in either the forward or reverse reaction. In contrast to 3-hydroxyacyl-CoA dehydrogenase catalyzing the third reaction of straight-chain fatty acid oxidation spiral, HSD10 (formerly Hadh2) functions in isoleucine and steroid metabolism); Mus musculus [Yang 2008]
- acetoacetyl-CoA + NADH + H+ <=> (S)-3-hydroxybutyryl-CoA + NAD+ (product: both enzyme activities are specific for L-isomers); Euglena gracilis, Euglena gracilis 1224-5/25 [Winkler 2003]
- acetoacetyl-CoA + NADH + H+ <=> 3-hydroxybutyryl-CoA + NAD+; Rattus norvegicus [Liu 2004]
- acetoacetyl-cysteamine-2,2,5,5-tetramethyl-1-oxy-3-pyrroline-3-carboxylic acid amide + NADH <=> (S)-3-hydroxybutyryl-cysteamine-2,2,5,5-tetramethyl-1-oxy-3-pyrroline-3-carboxylic acid amide + NAD+; Sus scrofa [Hartmann 1991]
- acetoacetyl-N-acetylcysteamine + NADH -> (S)-3-hydroxybutyryl-N-acetylcysteamine + NAD+; Mycolicibacterium smegmatis, Sus scrofa [Shimakata 1979, Bradshaw 1975, Noyes 1973a]
- acetoacetyl-N-acetylcysteamine + NADH <=> (S)-3-hydroxybutyryl-N-acetylcysteamine + NAD+; Sus scrofa [Hartmann 1991]
- acetoacetyl-N-beta-alanylcysteamine + NADH <=> (S)-3-hydroxybutyryl-N-beta-alanylcysteamine + NAD+; Sus scrofa [Hartmann 1991]
- acetoacetyl-pantetheine + NADH -> (S)-3-hydroxybutyryl-pantetheine; Rattus norvegicus, Mycolicibacterium smegmatis, Sus scrofa [Osumi 1980, Shimakata 1979, Bradshaw 1975, Noyes 1973a]
- acetoacetyl-pantetheine + NADH <=> (S)-3-hydroxybutyryl-pantetheine; Sus scrofa [Hartmann 1991]
- acetoacetyl-pantetheine-4'-(2,2,5,5-tetramethyl-1-oxy-3-pyrroline-3-carboxylic acid ester) + NADH <=> (S)-3-hydroxybutyryl-pantetheine-4'-(2,2,5,5-tetramethyl-1-oxy-3-pyrroline-3-carboxylic acid ester) + NAD+; Sus scrofa [Hartmann 1991]
- acetoacetyldecanoate + NADH <=> (S)-3-hydroxybutyryldecanoate + NAD+; Sus scrofa [Stern 1957]
- allopregnanolone + NAD+ -> 5alpha-dihydroprogesterone + NADH; Homo sapiens [He 2006]
- androsterone + NAD+ => androstanedione + NADH; Homo sapiens [He 1999]
- tiglyl-CoA + NAD+ -> 3-oxo-2-methylacyl-CoA + NADH (activity of SCHAD); Sus scrofa [Yang 2005]

References:
[Pawar 1981] Pawar, S.; Schulz, H. The structure of the multienzyme complex of fatty acid oxidation from Escherichia coli (1981), J. Biol. Chem., 256, 3894-3899.
[Thieringer 1991] Thieringer, R.; Kunau, W.H. The beta-oxidation system in catalase-free microbodies of the filamentous fungus Neurospora crassa. Purification of a multifunctional protein possessing 2-enoyl-CoA hydratase, L-3-hydroxyacyl-CoA dehydrogenase, and 3-hydroxyacyl-CoA epimerase activities (1991), J. Biol. Chem., 266, 13110-13117.
[Binstock 1981] Binstock, J.F.; Schulz, H. Fatty acid oxidation complex from Escherichia coli (1981), Methods Enzymol., 71, 403-411.
[Sumegi 1984] Sumegi, B.; Srere, P.A. Binding of the enzymes of fatty acid beta-oxidation and some related enzymes to pig heart inner mitochondrial membrane (1984), J. Biol. Chem., 259, 8748-8752.
[Qin 1997] Qin, Y.M.; Poutanen, M.H.; Helander, H.M.; Kvist, A.P.; Siivari, K.M.; Schmitz, W.; Conzelmann, E.; Hellman, U.; Hiltunen, J.K. Peroxisomal multifunctional enzyme of beta-oxidation metabolizing D-3-hydroxyacyl-CoA esters in rat liver: molecular cloning, expression and characterization (1997), Biochem. J., 321, 21-28.
[Hillmer 1974] Hillmer, P.; Gottschalk, G. Solubilization and partial characterization of particulate dehydrogenases from Clostridium kluyveri (1974), Biochim. Biophys. Acta, 334, 12-23.
[El-Fakhri 1982] El-Fakhri, M.; Middleton, B. The existence of an inner-membrane-bound, long acyl-chain-specific 3-hydroxyacyl-CoA dehydrogenase in mammalian mitochondria (1982), Biochim. Biophys. Acta, 713, 270-279.
[Barycki 1999] Barycki, J.J.; O'Brian, L.K.; Bratt, J.M.; Zhang, R.; Sanishvili, R.; Strauss, A.W.; Banaszak, L.J. Biochemical characterization and crystal structure determination of human heart short chain L-3-hydroxyacyl-CoA dehydrogenase provide insights into catalytic mechanism (1999), Biochemistry, 38, 5786-5789.
[He 1999] He, X.Y.; Merz, G.; Mehta, P.; Schulz, H.; Yang, S.Y. Human brain short chain L-3-hydroxyacyl Coenzyme A dehydrogenase is a singl-domain multifunctional enzyme (1999), J. Biol. Chem., 274, 15014-15019.
[He 1998a] He, X.Y.; Yang, S.Y. Molecular cloning, expression in Escherichia coli, and characterization of a novel L-3-hydroxyacyl coenzyme A dehydrogenase from pig liver (1998), Biochim. Biophys. Acta, 1392, 119-126.
[He 1998b] He, X.Y.; Schulz, H.; Yang, S.Y. a human brain L-3-hydroxyacyl-coenzyme a dehydrogenase is identical to an amyloid beta-peptide-binding protein involved in Alzheimer's disease (1998), J. Biol. Chem., 273, 10741-10746.
[Vredendaal 1996] Vredendaal, P.J.C.M.; van den Berg, I.E.T.; Malingre, H.E.M.; Stroobants, A.K.; Olde Weghuis, D.E.M.; Berger, R. Human short-chain L-3-hydroxyacyl-CoA dehydrogenase: cloning and characterization of the coding sequence (1996), Biochem. Biophys. Res. Commun., 223, 718-723.
[Hartmann 1991] Hartmann, D.; Philipp, R.; Schmadel, K.; Birktoft, J.J.; Banaszak, L.J.; Trommer, W.E. Spatial arrangement of coenzyme and substrates bound to L-3-hydroxyacyl-CoA dehydrogenase as studied by spin-labeled analogues of NAD+ and CoA (1991), Biochemistry, 30, 2782-2790.
[Birktoft 1987] Birktoft, J.J.; Holden, H.M.; Hamlin, R.; Xuong, N.H.; Banaszak, L.J. Structure of L-3-hydroxyacyl-coenzyme A dehydrogenase: preliminary chain tracing at 2.8 A resolution (1987), Proc. Natl. Acad. Sci. USA, 84, 8262-8266.
[Holden 1983] Holden, H.M.; Banaszak, L.J. L-3-hydroxyacyl coenzyme a dehydrogenase (1983), J. Biol. Chem., 258, 2383-2389.
[Holden 1981] Holden, H.M.; Banaszak, L.J.; Frieden, C.; McLoughlin, D.J. Differences in the binding of coenzyme to L-3-hydroxyacyl-Coenzyme A dehydrogenase in the crystalline state and in solution (1981), FEBS Lett., 132, 15-18.
[Osumi 1980] Osumi, T.; Hashimoto, T. Purification and properties of mitochondrial and peroxisomal 3-hydroxyacyl-CoA dehydrogenase from rat liver (1980), Arch. Biochem. Biophys., 203, 372-383.
[Shimakata 1979] Shimakata, T.; Fujita, Y.; Kusaka, T. Purification and characterization of 3-hydroxyacyl-CoA dehydrogenase of Mycobacterium smegmatis (1979), J. Biochem., 86, 1191-1198.
[El-Fakhri 1979] El-Fakhri, M.; Middleton, B. The existence of two different L-3-hydroxyacyl-coenzymeA dehydrogenases in rat tissues (1979), Biochem. Soc. Trans., 7, 392-393.
[Middleton 1978] Middleton, B. 3-Oxoacyl-coenzyme A thiolases and L-3-hydroxyacyl-coenzyme A dehydrogenases (1978), Biochem. Soc. Trans., 6, 80-83.
[Bradshaw 1975] Bradshaw, R.A.; Noyes, B.E. L-3-hydroxylacyl coenzyme A dehydrogenase from pig heart muscle (1975), Methods Enzymol., 35, 122-128.
[Noyes 1974] Noyes, B.E.; Glatthaar, B.E.; Garavelli, J.S.; Bradshaw, R.A. Structural and functional similarities between mitochondrial malate dehydrogenase and L-3-hydroxyacyl CoA dehydrogenase (1974), Proc. Natl. Acad. Sci. USA, 71, 1334-1338.
[Wininger 1974] Wininger, M.; Noyes, B.E.; Bradshaw, R.A.; Banaszak, L.J. L-3-Hydroxacyl coenzyme A dehydrogenase: crystallographic properties of the pig heart enzyme (1974), J. Mol. Biol., 90, 409-413.
[Noyes 1973a] Noyes, B.E.; Bradshaw, R.A. L-3-Hydroxyacyl coenzyme A dehydrogenase from pig heart muscle (1973), J. Biol. Chem., 248, 3052-3059.
[Noyes 1973b] Noyes, B.E.; Bradshaw, R.A. L-3-Hydroxyacyl coenzyme A dehydrogenase from pig heart muscle. II. Subunit structure (1973), J. Biol. Chem., 248, 3060-3066.
[Stern 1957] Stern, J.R. Crystalline beta-hydroxybutyryl dehydrogenase from pig heart (1957), Biochim. Biophys. Acta, 26, 448-449.
[Wakil 1954] Wakil, S.J.; Green, D.E.; Mil, S.; Mahler, H.R. Studies on the fatty acid oxidizing system of animal tissues. IV. beta-hydroxyacyl coenzyme A dehydrogenase (1954), J. Biol. Chem., 207, 631-638.
[Winkler 2003] Winkler, U.; Saftel, W.; Stabenau, H. A new type of a multifunctional beta-oxidation enzyme in Euglena (2003), Plant Physiol., 131, 753-762.
[Liu 2004] Liu, X.; Chu, X.; Yu, W.; Li, P.; Li, D. Expression and purification of His-tagged rat mitochondrial short-chain 3-hydroxyacyl-CoA dehydrogenase wild-type and Ser137 mutant proteins (2004), Protein Expr. Purif., 37, 344-351.
[Puyaubert 2005] Puyaubert, J.; Dieryck, W.; Costaglioli, P.; Chevalier, S.; Breton, A.; Lessire, R. Temporal gene expression of 3-ketoacyl-CoA reductase is different in high and in low erucic acid Brassica napus cultivars during seed development (2005), Biochim. Biophys. Acta, 1687, 152-163.
[van Hove 2006] van Hove, E.C.; Hansen, T.; Dekker, J.M.; Reiling, E.; Nijpels, G.; Jorgensen, T.; Borch-Johnsen, K.; Hamid, Y.H.; Heine, R.J.; Pedersen, O.; Maassen, J.A.; t Hart, L.M. The HADHSC gene encoding short-chain L-3-hydroxyacyl-CoA dehydrogenase (SCHAD) and type 2 diabetes susceptibility: the DAMAGE study (2006), Diabetes, 55, 3193-3196.
[He 2006] He, X.; Yang, S. Roles of type 10 17beta-hydroxysteroid dehydrogenase in intracrinology and metabolism of isoleucine and fatty acids (2006), Endocr. Metab. Immune Disord. Drug Targets, 6, 95-102.
[Yang 2005] Yang, S.Y.; He, X.Y.; Schulz, H. 3-Hydroxyacyl-CoA dehydrogenase and short chain 3-hydroxyacyl-CoA dehydrogenase in human health and disease (2005), FEBS J., 272, 4874-4883.
[Yi 2005] Yi, H.; Bojja, R.S.; Fu, J.; Du, L. Direct evidence for the function of FUM13 in 3-ketoreduction of mycotoxin fumonisins in Fusarium verticillioides (2005), J. Agric. Food Chem., 53, 5456-5460.
[Liu 2007a] Liu, W.; Chen, G.Q. Production and characterization of medium-chain-length polyhydroxyalkanoate with high 3-hydroxytetradecanoate monomer content by fadB and fadA knockout mutant of Pseudomonas putida KT2442 (2007), Appl. Microbiol. Biotechnol., 76, 1153-1159.
[Filling 2008] Filling, C.; Keller, B.; Hirschberg, D.; Marschall, H.U.; Joernvall, H.; Bennett, M.J.; Oppermann, U. Role of short-chain hydroxyacyl CoA dehydrogenases in SCHAD deficiency (2008), Biochem. Biophys. Res. Commun., 368, 6-11.
[Liu 2007b] Liu, X.; Deng, G.; Chu, X.; Li, N.; Wu, L.; Li, D. Formation of an enolate intermediate is required for the reaction catalyzed by 3-hydroxyacyl-CoA dehydrogenase (2007), Bioorg. Med. Chem. Lett., 17, 3187-3190.
[Martens 2007] Martens, G.A.; Vervoort, A.; Van de Casteele, M.; Stange, G.; Hellemans, K.; Van Thi, H.V.; Schuit, F.; Pipeleers, D. Specificity in beta cell expression of L-3-hydroxyacyl-CoA dehydrogenase, short chain, and potential role in down-regulating insulin release (2007), J. Biol. Chem., 282, 21134-21144.
[Hiltunen 1991] Hiltunen, J.K. Peroxisomes and beta-oxidation of long-chain unsaturated carboxylic acids (1991), Scand. J. Clin. Lab. Invest. Suppl., 204, 33-46.
[Yang 2008] Yang, S.; He, X. Re: Hadh2 and 3-hydroxyacyl-CoA dehydrogenase (2008), Am. J. Physiol. Endocrinol. Metab., 295, E987-E987.
[Chung 2009] Chung, A.; Liu, Q.; Ouyang, S.P.; Wu, Q.; Chen, G.Q. Microbial production of 3-hydroxydodecanoic acid by pha operon and fadBA knockout mutant of Pseudomonas putida KT2442 harboring tesB gene (2009), Appl. Microbiol. Biotechnol., 83, 513-519.
[Kapoor 2009] Kapoor, R.R.; James, C.; Flanagan, S.E.; Ellard, S.; Eaton, S.; Hussain, K. 3-Hydroxyacyl-coenzyme A dehydrogenase deficiency and hyperinsulinemic hypoglycemia: characterization of a novel mutation and severe dietary protein sensitivity (2009), J. Clin. Endocrinol. Metab., 94, 2221-2225.
[Beaudoin 2009] Beaudoin, F.; Wu, X.; Li, F.; Haslam, R.P.; Markham, J.E.; Zheng, H.; Napier, J.A.; Kunst, L. Functional characterization of the Arabidopsis beta-ketoacyl-coenzyme A reductase candidates of the fatty acid elongase (2009), Plant Physiol., 150, 1174-1191.
[Taylor 2010] Taylor, R.C.; Brown, A.K.; Singh, A.; Bhatt, A.; Besra, G.S. Characterization of a beta-hydroxybutyryl-CoA dehydrogenase from Mycobacterium tuberculosis (2010), Microbiology, 156, 1975-1982.
[Teufel 2010] Teufel, R.; Mascaraque, V.; Ismail, W.; Voss, M.; Perera, J.; Eisenreich, W.; Haehnel, W.; Fuchs, G. Bacterial phenylalanine and phenylacetate catabolic pathway revealed (2010), Proc. Natl. Acad. Sci. USA, 107, 14390-14395.
[Schulz 2011] Schulz, N.; Himmelbauer, H.; Rath, M.; van Weeghel, M.; Houten, S.; Kulik, W.; Suhre, K.; Scherneck, S.; Vogel, H.; Kluge, R.; Wiedmer, P.; Joost, H.G.; Schuermann, A. Role of medium- and short-chain L-3-hydroxyacyl-CoA dehydrogenase in the regulation of body weight and thermogenesis (2011), Endocrinology, 152, 4641-4651.
[Narayan 2012] Narayan, S.B.; Master, S.R.; Sireci, A.N.; Bierl, C.; Stanley, P.E.; Li, C.; Stanley, C.A.; Bennett, M.J. Short-chain 3-hydroxyacyl-coenzyme A dehydrogenase associates with a protein super-complex integrating multiple metabolic pathways (2012), PLoS ONE, 7, e35048.
[Hawkins 2014] Hawkins, A.B.; Adams, M.W.; Kelly, R.M. Conversion of 4-hydroxybutyrate to acetyl coenzyme A and its anapleurosis in the Metallosphaera sedula 3-hydroxypropionate/4-hydroxybutyrate carbon fixation pathway (2014), Appl. Environ. Microbiol., 80, 2536-2545.
[Ramos-Vera 2011] Ramos-Vera, W.H.; Weiss, M.; Strittmatter, E.; Kockelkorn, D.; Fuchs, G. Identification of missing genes and enzymes for autotrophic carbon fixation in crenarchaeota (2011), J. Bacteriol., 193, 1201-1211.
[Schmid 2015] Schmid, G.; Rene, S.B.; Boll, M. Enzymes of the benzoyl-coenzyme A degradation pathway in the hyperthermophilic archaeon Ferroglobus placidus (2015), Environ. Microbiol., 17, 3289-3300.
[Xu 2013] Xu, Y.; Sun, F. Purification, crystallization and preliminary crystallographic analysis of 3-hydroxyacyl-CoA dehydrogenase from Caenorhabditis elegans (2013), Acta Crystallogr. Sect. F, 69, 515-519.
[Kim 2014a] Kim, E.; Kim, K. Cloning, expression, purification, crystallization and X-ray crystallographic analysis of (S)-3-hydroxybutyryl-CoA dehydrogenase from Clostridium butyricum (2014), Acta Crystallogr. Sect. F, 70, 485-488.
[Kim 2014b] Kim, J.; Kim, K. Cloning, expression, purification, crystallization and X-ray crystallographic analysis of the (S)-3-hydroxybutyryl-CoA dehydrogenase PaaH1 from Ralstonia eutropha H16 (2014), Acta Crystallogr. Sect. F, 70, 955-958.
[Volodina 2014] Volodina, E.; Steinbuechel, A. (S)-3-hydroxyacyl-CoA dehydrogenase/enoyl-CoA hydratase (FadB) from fatty acid degradation operon of Ralstonia eutropha H16 (2014), AMB Express, 4, 69.
[Kim 2014c] Kim, J.; Chang, J.H.; Kim, K.J. Crystal structure and biochemical properties of the (S)-3-hydroxybutyryl-CoA dehydrogenase PaaH1 from Ralstonia eutropha (2014), Biochem. Biophys. Res. Commun., 448, 163-168.
[Segawa 2014] Segawa, T.; Nomura, K.H.; Villanueva, S.Y.; Saito, M.; Nomura, K.; Gloriani, N.G.; Yoshida, S. Identification of leptospiral 3-hydroxyacyl-CoA dehydrogenase released in the urine of infected hamsters (2014), BMC Microbiol., 14, 132.
[Heslegrave 2013] Heslegrave, A.; Hussain, K. Novel insights into fatty acid oxidation, amino acid metabolism, and insulin secretion from studying patients with loss of function mutations in 3-hydroxyacyl-CoA dehydrogenase (2013), J. Clin. Endocrinol. Metab., 98, 496-501.
[Kim 2014d] Kim, E.J.; Kim, J.; Ahn, J.W.; Kim, Y.J.; Chang, J.H.; Kim, K.J. Crystal structure of (S)-3-hydroxybutyryl-CoA dehydrogenase from Clostridium butyricum and its mutations that enhance reaction kinetics (2014), J. Microbiol. Biotechnol., 24, 1636-1643.
[Xu 2014] Xu, Y.; Li, H.; Jin, Y.H.; Fan, J.; Sun, F. Dimerization interface of 3-hydroxyacyl-CoA dehydrogenase tunes the formation of its catalytic intermediate (2014), PLoS ONE, 9, e95965.
[Takenoya 2018] Takenoya, M.; Taguchi, S.; Yajima, S. Crystal structure and kinetic analyses of a hexameric form of (S)-3-hydroxybutyryl-CoA dehydrogenase from Clostridium acetobutylicum (2018), Acta Crystallogr. Sect. F, 74, 733-740 .
[Toma 2018] Toma, C.; Koizumi, N.; Kakita, T.; Yamaguchi, T.; Hermawan, I.; Higa, N.; Yamashiro, T. Leptospiral 3-hydroxyacyl-CoA dehydrogenase as an early urinary biomarker of leptospirosis (2018), Heliyon, 4, e00616 .
[Segawa 2019] Segawa, M.; Wen, C.; Orita, I.; Nakamura, S.; Fukui, T. Two NADH-dependent (S)-3-hydroxyacyl-CoA dehydrogenases from polyhydroxyalkanoate-producing Ralstonia eutropha (2019), J. Biosci. Bioeng., 127, 294-300 .